Complex: PCAF histone acetylase complex
Organism: Homo sapiens
Complex Portal accession: CPX-989
Also called: p300/CBP associated factor complex

A histone acetyl transferase complex that plays a role in regulation of transcription of a specific group of genes by increasing the decompaction of chromatin to facilitate the access of transcription factors to promoter regions. It preferentially acetylates a single residue of Histone H3 (Lys-14) and is only able to weakly acetylate a single residue of Histone H4 (Lys-8) within nucleosomal substrates. The complex may also acetylate non-histone proteins, such as transcription factors. .

Properties: Molecular weight 2MDa

Gene Ontology: SAGA complex (GO:0000124); regulation of transcription, DNA-templated (GO:0006355); nucleosome binding (GO:0031491); histone acetyltransferase activity (GO:0004402)

Components:
1. TADA2A (Transcriptional adapter 2-alpha, UniProt O75478)
2. SUPT3H (Transcription initiation protein SPT3 homolog, UniProt O75486)
3. TADA3 (Transcriptional adapter 3, UniProt O75528)
4. TAF5L (TAF5-like RNA polymerase II p300/CBP-associated factor-associated factor 65 kDa subunit 5L, UniProt O75529)
5. TAF10 (Transcription initiation factor TFIID subunit 10, UniProt Q12962)
6. TAF12 (Transcription initiation factor TFIID subunit 12, UniProt Q16514)
7. TAF9 (Transcription initiation factor TFIID subunit 9, UniProt Q16594)
8. KAT2B (Histone acetyltransferase KAT2B, UniProt Q92831)
9. TRRAP (Transformation/transcription domain-associated protein, UniProt Q9Y4A5)
10. TAF6L (TAF6-like RNA polymerase II p300/CBP-associated factor-associated factor 65 kDa subunit 6L, UniProt Q9Y6J9)

EC: 2.3.1.48
Rhea reactions: RHEA:45948
hu.MAP: huMAP3_02107.1
Evidence: biological system reconstruction evidence based on inference from background scientific knowledge used in manual assertion (ECO:0005547)
References: PMID 9674425, PMID 10637607, PMID 9885574, PMID 17694077, PMID 9880483